Disulfiram inhibition of the norepinephrine (NE) biosynthetic pathway
Mechanisms of Disulfiram-induced Cocaine Abstinence: Antabuse and Cocaine Relapse. Meriem Gaval-Cruz, et al. Mol Interv. 2009 Aug;9(4):175-187. PMC2861803, F3

Disulfiram inhibition of the norepinephrine (NE) biosynthetic pathway. In the catecholamine synthesis pathway, tyrosine is converted into 3,4-dihydroxy-L-phenylalanine (L-DOPA) by tyrosine hydroxylase (TH), which is then transformed into dopamine by aromatic amino acid decarboxylase (AADC), whereupon dopamine b-hydroxylase (DBH) converts dopamine into norepinephrine. Disulfiram inhibits DBH, reducing the production of norepinephrine and increasing the pool of dopamine.
